L-xylo-hex-3-ulonolactone (cpd39821) in ModelSEED biochemistry

formula C6H8O6, charge 0; SMILES O=C1O[C@H]([C@@H](O)CO)C(=O)[C@@H]1O; InChIKey PJBQWWHYTVYMLO-MDZRLIFHSA-N

ChEBI 28745

Formed in:
- O2 + L-Gulonolactone => H2O2 + L-xylo-hex-3-ulonolactone (rxn48749)
Consumed in:
- L-xylo-hex-3-ulonolactone <=> L-Ascorbate + H+ (rxn48973)